Organism: Homo sapiens
Source: Phospho.ELM

Substrates and sites (17):
- ARHGDIA (Rho GDP dissociation inhibitor alpha): S101 TGDLESFKKQSFVLKEGVEYR; S174 EAPKGMLARGSYSIKSRFTDD; PMID 15225553
- ARHGEF2 (Rho/Rac guanine nucleotide exchange factor 2): S885 ARRPVDPRRRSSPQAMPCT; PMID 14970201
- BAD (BCL2 associated agonist of cell death): S99 EPSPFRGRSRSAPPNLWAAQR; PMID 10611223
- BRAF (B-Raf proto-oncogene, serine/threonine kinase): S446 NRMKTLGRRDSSDDWEIPDGQ; PMID 15710605
- ENSP00000248996: S16 SSEEKEAARRSRRIDRHLRSE; PMID 10531372
- ENSP00000357298: S887 ARRPVDPRRRSLPAGDALYLS; PMID 14970201
- ESR1 (estrogen receptor 1): S305 PLMIKRSKKNSLALSLTADQM; PMID 12374744
- FLNA (filamin A): S2152 ESITRRRRAPSVANVGSHCDL; PMID 12198493
- FOXL2 (forkhead box L2): S263 ASYGPYTRVQSMALPPGVVNS; PMID 12560069
- GNAZ (G protein subunit alpha z): S16 SSEEKEAARRSRRIDRHLRSE; PMID 10531372
- LIMK1 (LIM domain kinase 1): T508 LKKPDRKKRYTVVGNPYWMAP; PMID 10559936
- MAP2K1 (mitogen-activated protein kinase kinase 1): S298 PRPRTPGRPLSSYGMDSRPPM; PMID 12876277, 9351825, 16129686, 14993270
- PGAM1 (phosphoglycerate mutase 1): S23 ESAWNLENRFSGWYDADLSPA; S118 GEAQVKIWRRSYDVPPPPMEP; PMID 12189148
- PGM1 (phosphoglucomutase 1): T467 KQFSANDKVYTVEKADNFEYS; PMID 15378030
- RAF1 (Raf-1 proto-oncogene, serine/threonine kinase): S338 NKIRPRGQRDSSYYWEIEASE; S339 KIRPRGQRDSSYYWEIEASEV; PMID 11733498, 10801448, 15849194
- SNAI1 (snail family transcriptional repressor 1): S246 YQCQACARTFSRMSLLHKHQE; PMID 15833848
- STMN1 (stathmin 1): S16 IQVKELEKRASGQAFELILSP; PMID 7925472

Kinase or kinase group: PAK1 (p21 (RAC1) activated kinase 1)
